Reaction: NADH + CO2 + 4alpha-methyl-5alpha-cholest-7-en-3-one = 4alpha-carboxy-4beta-methyl-5alpha-cholest-7-ene-3beta-ol + NAD(+)
Mass and charge balanced.
Compounds:
- NADH (MNXM10; chebi:57945), C21H27N7O14P2, charge -2, SMILES NC(=O)C1=CN([C@@H]2O[C@H](COP(=O)([O-])OP(=O)([O-])OC[C@H]3O[C@@H](N4C=NC5=C4N=CN=C5N)[C@H](O)[C@@H]3O)[C@@H](O)[C@H]2O)C=CC1
- CO2 (MNXM13; chebi:16526), CO2, charge 0, SMILES O=C=O
- 4alpha-methyl-5alpha-cholest-7-en-3-one (MNXM728676; chebi:16495), C28H46O, charge 0, SMILES CC(C)CCC[C@@H](C)[C@H]1CC[C@H]2C3=CC[C@H]4[C@H](C)C(=O)CC[C@]4(C)[C@H]3CC[C@]12C
- 4alpha-carboxy-4beta-methyl-5alpha-cholest-7-ene-3beta-ol (MNXM740839; chebi:58387), C29H47O3, charge -1, SMILES CC(C)CCC[C@@H](C)[C@H]1CC[C@H]2C3=CC[C@@H]4[C@](C)(CC[C@H](O)[C@@]4(C)C(=O)[O-])[C@H]3CC[C@]12C
- NAD(+) (MNXM8; chebi:57540), C21H26N7O14P2, charge -1, SMILES NC(=O)C1=CC=C[N+]([C@@H]2O[C@H](COP(=O)([O-])OP(=O)([O-])OC[C@H]3O[C@@H](N4C=NC5=C4N=CN=C5N)[C@H](O)[C@@H]3O)[C@@H](O)[C@H]2O)=C1

The same reaction in each source database:
- KEGG: 3beta-Hydroxy-4beta-methyl-5alpha-cholest-7-ene-4alpha-carboxylate + NAD+ <=> 4alpha-Methyl-5alpha-cholest-7-en-3-one + CO2 + NADH + H+
- Rhea: 4alpha-carboxy-4beta-methyl-5alpha-cholest-7-ene-3beta-ol + NAD(+) = 4alpha-methyl-5alpha-cholest-7-en-3-one + CO2 + NADH
- SABIO-RK: NAD+ + 3beta-Hydroxy-4beta-methyl-5alpha-cholest-7-ene-4alpha-carboxylate = NADH + H+ + CO2 + 4alpha-Methyl-5alpha-cholest-7-en-3-one
- ModelSEED: NAD + 3beta-Hydroxy-4beta-methyl-5alpha-cholest-7-ene-4alpha-carboxylate = NADH + CO2 + 4alpha-Methyl-5alpha-cholest-7-en-3-one

Names: 3beta-hydroxy-4beta-methyl-5alpha-cholest-7-ene-4alpha-carboxylate:NAD+ 3-oxidoreductase (decarboxylating); 3beta-hydroxy-4beta-methyl-5alpha-cholest-7-ene-4alpha-; 3beta-hydroxy-4beta-methyl-5alpha-cholest-7-ene-4alpha-carboxylate:NAD(P)+ 3-oxidoreductase (decarboxylating); 3beta-hydroxy-4beta-methylcholestenecarboxylate 3-dehydrogenase (decarboxylating); 3beta-hydroxy-4beta-methylcholestenoate dehydrogenase; R04483; carboxylate:NAD+ 3-oxidoreductase (decarboxylating); sterol 4alpha-carboxylic decarboxylase; sterol-4alpha-carboxylate 3-dehydrogenase (decarboxylating); 3beta-hydroxysteroid-4alpha-carboxylate 3-dehydrogenase (decarboxylating)
EC numbers: 1.1.1.170 (3beta-hydroxysteroid-4alpha-carboxylate 3-dehydrogenase (decarboxylating))
Source identifiers: KEGG R04483, Rhea 20669, SABIO-RK 4165, ModelSEED rxn03093
MetaNetX MNXR148761
